Type: protein
Organism: Homo sapiens

Curated causal relations that act on it:
1. SOX2/POU5F1 (complex: SOX2, POU5F1) increases the expression of [this protein] by transcriptional regulation.
  Evidence (PMID 31583686): Both SOX2 and SOX17 are able to partner with OCT4 and, as a consequence, recognize and bind specific binding motifs.6, 7 In human and mouse ESCs, SOX2/OCT4 bind to canonical motifs (CTTTGTCATGCAAAT-like), which are composite SOX (CATTGTC-like) and OCT (ATGCAAAT-like) motifs This way SOX17 and SOX2 regulate a common set of pluripotency and GC-related genes (PRDM14, DPPA4, TDGF1, NANOG, LIN28A, TRIM71, OTX2, PIM2) (Fig. 6). Additionally, in TCam-2 cells SOX17 binds to compressed motifs or SOX motifs (not bound by SOX2 in ECs), thereby regulating the PGC specifiers PRDM1 and TFAP2C, the GC-related genes NANOS3 and BMP7 and the cancer-related genes MYC and IGF1 (Fig. 6). In 2102EP cells, SOX2 further binds canonical elements or SOX motifs (not bound by SOX17 in TCam-2), regulating additional pluripotency genes ([this protein], LEFTY2, SALL4, SOX2 and POU5F1) (Fig. 6).

Regulated entity: GDF3
Identifier: Q9NR23
Protein name: Growth/differentiation factor 3